Operon: glmUS
Species: Escherichia coli K-12 MG1655
Database: RegulonDB 14.5
Location: 3911839-3915200, reverse strand
Promoter sequences: the transcription start is the capital letter

Genes in order:
1. glmU (b3730): fused N-acetylglucosamine-1-phosphate uridyltransferase and glucosamine-1-phosphate acetyltransferase
2. glmS (b3729): L-glutamine—D-fructose-6-phosphate aminotransferase

Transcription units:
- glmU, glmS, from promoter glmUp1 (sigma70), start -23 from glmU, sequence ctgtccatttcacgatgaaaaaaatgtagttttttcaaggtgaagcggtttaaattcgttCtcaaattacagtcaggacgc; activated by NagC, GlmZ; ends at a mapped terminator. Strong evidence, PMID 7545108, 31964733.
- glmU, glmS, from promoter glmUp2 (sigma70), start -126 from glmU, sequence aaattaaggtactgccttaattttctgcagacaaaaggcgtgacgatggtcgaaaatggcGctttcgtcagcggggataat; activated by GlmZ; repressed by NagC; ends at a mapped terminator. Strong evidence, PMID 7545108.
